# mmu-miR-873a-5p

Organism: Mus musculus
Source: miRTarBase
Content: experimentally tested microRNA to target interactions; genes are those of the organism named

Repressed targets with strong evidence (1):
- Tnfaip3 (tumor necrosis factor, alpha-induced protein 3): Luciferase reporter assay, qRT-PCR, Western blot (site AGGACTGGCAGCAGTTCCTGA); PMID 25183005

Weak evidence from HITS-CLIP, PMID 19536157 (2):
- Trmt61a (tRNA methyltransferase 61A)
- Wdr26 (WD repeat domain 26)

Weak evidence from HITS-CLIP, PMID 21258322 (5):
- Mrpl45 (mitochondrial ribosomal protein L45)
- Dnajc18 (DnaJ heat shock protein family (Hsp40) member C18)
- Tmx4 (thioredoxin-related transmembrane protein 4)
- Mrpl41 (mitochondrial ribosomal protein L41)
- Pik3r1 (phosphoinositide-3-kinase regulatory subunit 1)

Weak evidence from HITS-CLIP, PMID 23142080 (1):
- N4bp2l2 (NEDD4 binding protein 2-like 2)

Weak evidence from HITS-CLIP, PMID 23597149 (1):
- Stx16 (syntaxin 16)

Weak evidence from HITS-CLIP, PMID 25083871 (7):
Dcbld2, Mob3c, Rgs17, Ifit1, Ndufaf4, Thnsl1, Kcnj11
